Causal activity model. Organism: Homo sapiens.

1. ubiquitin-modified protein reader activity, enabled by SQSTM1 [direct assay: PMID 22017874, PMID 31857589]
   occurs in: cytosol [PMID 8650207]
   part of: aggrephagy [PMID 22017874, PMID 31857589]
   directly positively regulates (+) step 2 (SQSTM1 molecular condensate scaffold activity) [direct assay: PMID 22017874, PMID 31857589]

2. molecular condensate scaffold activity, enabled by SQSTM1 [direct assay: PMID 29343546, PMID 29507397]
   occurs in: cytosol [PMID 29343546, PMID 29507397]
   part of: membraneless organelle assembly (part of aggrephagy) [PMID 29343546, PMID 29507397]
   directly positively regulates (+) step 5 (SQSTM1 protein-macromolecule adaptor activity) [direct assay: PMID 29343546, PMID 29507397]

3. protein-cysteine S-palmitoyltransferase activity, enabled by ZDHHC19 [direct assay: PMID 37802024]
   input: SQSTM1 [PMID 37802024]
   part of: positive regulation of aggrephagy [PMID 37802024]
   directly positively regulates (+) step 5 (SQSTM1 protein-macromolecule adaptor activity) [direct assay: PMID 37802024]

4. palmitoyl-(protein) hydrolase activity, enabled by LYPLA1 [direct assay: PMID 37802024]
   input: LYPLA1 [PMID 37802024]
   part of: negative regulation of aggrephagy [PMID 37802024]
   directly negatively regulates (-) step 5 (SQSTM1 protein-macromolecule adaptor activity) [direct assay: PMID 37802024]

5. protein-macromolecule adaptor activity, enabled by SQSTM1 [direct assay: PMID 37802024]
   input: MAP1LC3A [PMID 17580304]
   occurs in: autophagosome [PMID 37802024]
   part of: protein targeting to vacuole involved in autophagy (part of aggrephagy) [PMID 37802024]

Gene products: LYPLA1, MAP1LC3A, SQSTM1, ZDHHC19

Model: Regulation of aggrephagy via palmitoylation and depalmitoylation of SQSTM1 by ZDHHC19 and LYPLA1, respectively (Human).